Curated chemical-gene interactions, Comparative Toxicogenomics Database
Organism: Mus musculus

Effects on cell and tissue processes:
- [Methamphetamine results in decreased regulation of bile acid metabolic process] which results in decreased abundance of the compound, in Cecum (PMID 35688268)
- obeticholic acid inhibits the reaction [[Methamphetamine results in decreased regulation of bile acid metabolic process] which results in decreased abundance of the compound], in Cecum (PMID 35688268)
- [obeticholic acid results in decreased regulation of bile acid metabolic process] which results in increased abundance of the compound, in Cecum (PMID 35688268)

Compound: sulfolithocholic acid (MeSH C014202)
